MNXR105431: ATP-binding Cassette (ABC)

Reaction: H(+) (MNXM1) [side 1] + ADP (MNXM40333) [side 1] + Taurochenodeoxycholate (MNXM731820) [side 2] + phosphate (MNXM9) [side 1] = ATP (MNXM3) [side 1] + Taurochenodeoxycholate (MNXM731820) [side 1] + H2O (WATER) [side 1]
Mass and charge balanced. Transport between compartments.
Compounds:
- H(+) (MNXM1; mnx:PROTON), H, charge 1, SMILES [H+]
- ADP (MNXM40333; chebi:456216), C10H12N5O10P2, charge -3, SMILES NC1=NC=NC2=C1N=CN2[C@@H]1O[C@H](COP(=O)([O-])OP(=O)([O-])[O-])[C@@H](O)[C@H]1O
- Taurochenodeoxycholate (MNXM731820; biggM:tdchola), C26H45NO6S, charge 0, SMILES C[C@H](CCC(=O)NCCS(=O)(=O)O)C1CCC2C3C(CC[C@@]21C)[C@@]1(C)CC[C@@H](O)CC1C[C@H]3O
- phosphate (MNXM9; chebi:43474), HO4P, charge -2, SMILES [H]OP(=O)([O-])[O-]
- ATP (MNXM3; chebi:30616), C10H12N5O13P3, charge -4, SMILES NC1=NC=NC2=C1N=CN2[C@@H]1O[C@H](COP(=O)([O-])OP(=O)([O-])OP(=O)([O-])[O-])[C@@H](O)[C@H]1O
- H2O (WATER; mnx:WATER), H2O, charge 0, SMILES [H]O[H]
EC numbers: 3.A.1.201.2

The same reaction in each source database:
- BiGG r1028 (ATP-binding Cassette (ABC)): ADP C10H12N5O10P2 [cytosol] + H+ [cytosol] + Phosphate [cytosol] + Taurochenodeoxycholate [extracellular] = ATP C10H12N5O13P3 [cytosol] + H2O H2O [cytosol] + Taurochenodeoxycholate [cytosol]
- BiGG r1029 (Vesicular transport): ADP C10H12N5O10P2 [peroxisome] + H+ [peroxisome] + Phosphate [peroxisome] + Taurochenodeoxycholate [extracellular] = ATP C10H12N5O13P3 [peroxisome] + H2O H2O [peroxisome] + Taurochenodeoxycholate [peroxisome]
